Organism: Homo sapiens
Category: Metabolite Pathway / Metabolic

Description:
The contrast enhancement obtained with ioversol is related to iodine content. Immediately after ioversol is injected, a peak in iodine plasma levels can be detected. However, depending on the organ being imaged, the time to maximum contrast will vary. The time to maximum contrast enhancement will range from the time iodine plasma levels reach their highest concentration to one hour after intravenous bolus administration. The delay between a peak in iodine plasma levels and maximum contrast enhancement is partly due to the accumulation of iodine-containing medium within a lesion and outside the blood pool. Ioversol is a highly soluble non-ionic ionidated contrast agent. Intravascular injection of ioversol opacifies those vessels in the path of the flow of the contrast medium, allowing the radiographic visualization of the internal structures until significant hemodilution occurs. In imaging procedures, ioversol diffuses from the vascular to the extravascular space. In brains with an intact blood-brain barrier, this agent does not diffuse to the extravascular space. However, in patients with a disrupted blood-brain barrier, ioversol accumulates in the interstitial space of the disrupted region. Ioversol enhances computed tomographic imaging through augmentation of radiographic efficiency with the degree of density enhancement directly related to the iodine content in an administered dose. Ioversol does not undergo significant metabolism, deiodination or biotransformation.

Proteins:
Solute carrier organic anion transporter family member 1B1 (SLCO1B1, Q9Y6L6)

Compounds and other labels in the diagram:
Liver

References:
PMID 29126136, PMID 10358072, PMID 10601278, PMID 10644574

Pathway: Ioversol Metabolism (SMP0126896, PW128511)